MNXR108007: monodehydroascorbate:acceptor oxidoreductase

Reaction: Reduced acceptor + 2 L-dehydroascorbic acid = 2 monodehydro-L-ascorbate radical + Acceptor
Not balanced or not checked.
Compounds:
- Reduced acceptor (MNXM1102419; keggC:C00030)
- L-dehydroascorbic acid (MNXM1108062; chebi:27956), C6H6O6, charge 0, SMILES O=C1O[C@H]([C@@H](O)CO)C(=O)C1=O
- monodehydro-L-ascorbate radical (MNXM1106976; chebi:59513), C6H6O6, charge -1, SMILES [O]C1=C([O-])C(=O)O[C@@H]1[C@@H](O)CO
- Acceptor (MNXM8975; keggC:C00028)

The same reaction in each source database:
- KEGG R03185 (monodehydroascorbate:acceptor oxidoreductase): 2 Monodehydroascorbate + Acceptor <=> 2 Dehydroascorbate + Reduced acceptor
